Text mining of the figure suggests these Homo sapiens genes: SLC22A3, NDUFA13, IGFBP7

Caption: The roles of ADAR2-mediated RNA editing in cancer development. ADAR2 downregulation has oncogenic effects. (A) The editing level of COPA is inversely correlated with the pathogenesis of hepatocellular carcinoma (HCC). Edited COPA is absent in CRC, leading to liver metastasis. ADAR2 regulates biogenesis of miR-214 and miR-122 in HCC. The RNA precursors of miR-214 and miR-122 are targets for ADAR2 editing. ADAR2 editing decreases miR-214 and its target gene Rab15. MiR-214 regulates HCC proliferation, invasiveness, and angiogenesis. MiR-122 regulates host gene and virus life cycle of HBV and HCV. (B) In esophageal squamous cell carcinoma (ESCC), decreased expression of ADAR2 reduces the editing frequency of IGFBP7, activates the Akt pathway and inhibits apoptosis, leading to malignant phenotype. (C) In familial esophageal cancer, SLC22A3 deregulation promotes metastasis and filopodia formation through decreasing direct binding to a-actinin-4 (ACTN4).
Paper: ADAR, the carcinogenesis mechanisms of ADAR and related clinical applications. Yue Zhang, et al. Ann Transl Med. 2019 Nov;7(22):686. PMC6944604, Figure 5
Pathway figure: The roles of ADAR2-mediated RNA editing in cancer development
